SEED subsystem: Murein hydrolase regulation and cell death

Functional roles, each with the reactions it catalyses.

Cytidine deaminase (EC 3.5.4.5)
  H2O + H+ + Cytidine => NH3 + Uridine (rxn01368)
  H2O + H+ + Deoxycytidine => NH3 + Deoxyuridine (rxn01800)
Alpha-acetolactate decarboxylase (EC 4.1.1.5)
  H+ + ALCTT => CO2 + ACTN (rxn02113)
Acetolactate synthase, catabolic (EC 2.2.1.6)
  CO2 + 2-Hydroxyethyl-ThPP <=> Pyruvate + TPP + H+ (rxn00011)
  TPP + ALCTT <=> Pyruvate + 2-Hydroxyethyl-ThPP (rxn02185)
Pyruvate oxidase, CidC
  H2O + Pyruvate + Ubiquinone-8 => CO2 + Acetate + Ubiquinol-8 (rxn09167)

Class: Regulation and Cell signaling > Programmed Cell Death and Toxin-antitoxin Systems